Text mining of the figure suggests these Homo sapiens genes: 100187907, SMAD4, SMAD2, SMAD3, RHOA, CDC42

Caption: Upon binding of active TGF-β to the TGF-β type I (ALK5) and type II (TβRII) receptor, ALK5 is phosphorylated and activated by TβRII. ALK5, in turn, phosphorylates and activates the R-Smads, Smad2 and Smad3, which form a complex with Smad4. This complex translocates to the nucleus, binds to DNA-binding transcription factors, co-activators and co-repressors regulating TGF-β/Smad target gene expression. In addition, TGF-β is also known to regulate non-Smad pathways, including ERK, p38 MAPK, Jun N-terminal kinase (JNK), PI3K-Akt and small GTPases. Several strategies to inhibit the TGF-β signaling have been preclinically tested, and are currently in clinical trials (see red boxes). Three of these classes of TGF-β inhibitors are tested in the clinic and include the following: ligand traps, including monoclonal-neutralizing TGF-β antibodies that bind and neutralize TGF-β ligand, preventing TGF-β ligand–receptor interactions; receptor kinase inhibitors, which are small molecules that inhibit TβRI (and TβRII) kinase activity, preventing the activation TGF-β R-Smads; and antisense oligonucleotides (ASOs) which inhibit TGF-β expression at transcriptional/translational level, preventing the production and release of TGF-β in microenvironment. Peptide aptamers are a class of TGF-β inhibitors that are not yet tested in vivo. They can specifically bind to R-Smads of interest and prevent complex formation with Smad4 offering targeting of specific TGF-β responses.
Paper: The role of TGF-β in bone metastasis: novel therapeutic perspectives. Jeroen T Buijs, et al. Bonekey Rep. 2012;1:96. PMC3727840, F2
Pathway figure: TGFB in bone metastasis: novel therapeutic perspectives
